gdpd5b (ZFIN:ZDB-GENE-030131-6028)
Organism: Danio rerio
Type: Gene Ontology causal activity model

Annotated activities:
- gdpd5b acts causally upstream of or within axis elongation [PMID 29203233]
Other statements:
- gdpd5b (located in plasma membrane) [PMID 29203233]